MIBiG BGC0002990: unnamed product

Organism: Streptomyces morookaensis NRRL B-12429 (NCBI taxon 1970)
Biosynthetic class: ribosomal, RiPP (RiPP type Lanthipeptide; A class V lanthipeptide)
Locus: NZ_BNBU01000008, positions 23858-27702. Evidence linking the locus to the compound: Heterologous expression [doi:10.1021/jacs.2c06808]
Annotation: completeness partial, quality low, entry pending.

Compounds
unnamed product: C121H170N32O36S4, 2775.1338 Da; class Macrocyclic; SMILES O=C(N[C@@H](C)C(N[C@@H](C)C(N[C@@H](CC(O)=O)C(N[C@@H](C)C(N[C@@H](CC1=CNC2=CC=CC=C12)C(N[C@@H](C)C(N[C@@H](C)C(N[C@@H](CCC(N)=O)C(N[C@@H](CC(O)=O)C(N[C@@H](CCSC)C(N[C@@H](C)C(N[C@H](CSC[C@@H](C(N[C@@H](CS3)C(N[C@H](CSC[C@@H](C(NCC(O)=O)=O)NC4=O)C(N[C@@H](C(C)C)C(N[C@H]4CCC(N)=O)=O)=O)=O)=O)NC5=O)C(NCC(N[C@@H](CC(N)=O)C(N6[C@@H](CCC6)C(N[C@@H](CC(C)C)C(N/C(C(N/C(C(N[C@H]([C@@H]3C)C(N[C@H]5CC7=CC=CC=C7)=O)=O)=C\C)=O)=C\C)=O)=O)=O)=O)=O)=O)=O)=O)=O)=O)=O)=O)=O)=O)=O)=O)[C@H](CC8=CC=CC=C8)N; structure evidence: NMR [doi:10.1021/jacs.2c06808]; Mass spectrometry [doi:10.1021/jacs.2c06808]

The native peptidase is unknown, so the authors used a GluC site to cleave off the leader.

Genes, in cluster order
IE303_RS23710 (WP_171084029.1; 440 aa, - strand): lanthionine synthetase C family protein. predicted role: biosynthetic, additional; domains LANC_like
IE303_RS23715 (WP_171084027.1; 46 aa, + strand): hypothetical protein
lxmK (IE303_RS23720, WP_171084025.1; 368 aa, + strand): class V lanthionine synthetase subunit LxmK
IE303_RS23725 (WP_171084023.1; 315 aa, + strand): T3SS effector HopA1 family protein. predicted role: biosynthetic, additional; domains HopA1

References: doi:10.1021/jacs.2c06808